Organism: Stenotrophomonas maltophilia (strain R551-3)

Sub-pathway: AMP from ADP
Step 1 of 1: Adenylate kinase, gene adk (Smal_3302), UniProt B4SI37, EC 2.7.4.3
  AMP + ATP = 2 ADP [RHEA:12973]
  Location: Cytoplasm
  Evidence for the pathway: by sequence model

Pathway: AMP biosynthesis via salvage pathway (purine metabolism) in Stenotrophomonas maltophilia (strain R551-3).
